One subsystem of OptFlux repository model iOG654, a genome-scale metabolic model of Natronomonas pharaonis: 4 reactions.
The model file names no subsystems; reactions are grouped by the subsystem or pathway that their identifiers have in BiGG, VMH, KEGG or MetaCyc, so a group may be only a fragment of its pathway.

1. (S)-2-Methyl-3-oxopropanoyl-CoA carboxy-lyase
   (S)-2-Methyl-3-oxopropanoyl-CoA + H+ → Propanoyl-CoA + CO2  (intracellular)

2. Propinol adenylate:CoA ligase (AMP-forming)
   Propinol adenylate + CoA ⇌ AMP + Propanoyl-CoA + H+  (intracellular)

3. Propanoate:CoA ligase (ADP-forming)
   ATP + Propanoate + CoA → ADP + Orthophosphate + Propanoyl-CoA  (intracellular)

4. Propanoate:CoA ligase (AMP-forming)
   ATP + Propanoate → Pyrophosphate + Propinol adenylate  (intracellular)

Subsystem: Propanoate metabolism